Pathway figure: GSL synthesis and degradation
Paper: Synthesis, function, and therapeutic potential of glycosphingolipids. Liang Dong, et al. Front Immunol. 2025;16(NA). PMC12515973, F2

Caption: GSL synthesis and degradation. Cer is synthesized de novo in the ER and is then transported either via the ceramide transfer protein to the Golgi, where it serves as a substrate for the synthesis of SM or GlcCer. GSL biosynthetic pathways are marked with different colors. SM and GSLs are transported to the PM through vesicular trafficking and undergo vesicular trafficking in the endosomal system before being cleared via lysosomal degradation. Ceramide can also be converted to GalCer in the ER. GSLs, glycosphingolipids; Sph, sphinganine; SM, sphingomyelin; PM, plasma membrane; ER, endoplasmic reticulum
